A KEGG ortholog group

Pathways
* Two-component system (map02020)
* Biofilm formation - Escherichia coli (map02026)

Functional classification
* KEGG Orthology (KO) > Brite Hierarchies > Protein families: metabolism > Protein kinases
* KEGG Orthology (KO) > Brite Hierarchies > Protein families: signaling and cellular processes > Two-component system
* Enzymes > 2. Transferases > 2.7  Transferring phosphorus-containing groups > 2.7.13  Protein-histidine kinases > 2.7.13.3  histidine kinase
* Protein kinases > Histidine kinases > OmpR family
* Two-component system > OmpR family > ArcB-ArcA (anoxic redox control)

Name of this ortholog: two-component system, OmpR family, aerobic respiration control sensor histidine kinase ArcB
KEGG ortholog K07648
Symbol: arcB
EC: 2.7.13.3

Genes in model organisms
* Escherichia coli K-12 MG1655: arcB

Cross-references
* COG: COG0642
* GO: 0000155

References
* Loui C et al. Role of the ArcAB two-component system in the resistance of Escherichia coli to reactive oxygen stress. BMC Microbiol 9:183 (2009) doi:10.1186/1471-2180-9-183
